Reactions and enzymes of one metabolic pathway
- L-idonate 5-dehydrogenase (EC 1.1.1.264) [Escherichia coli K-12 idnD]: L-idonate + NADP+ = 5-dehydro-D-gluconate + NADPH + H+
   note: see R05683 (NADH); The enzyme from Escherichia coli cannot oxidize D-gluconate to form 5-dehydrogluconate, a reaction that is catalyzed by |FRAME: GLUCONATE-5-DEHYDROGENASE-RXN "EC 1.1.1.69, gluconate 5-dehydrogenase"|.; natural substrates
   ids: KEGG R05684; MetaCyc 1.1.1.264-RXN,L-IDONATE-2-DEHYDROGENASE-RXN; BRENDA BR26044
- no enzyme assigned; L-idonate 5-dehydrogenase (EC 1.1.1.264) [Escherichia coli K-12 idnD]; L-idonate 5-dehydrogenase (NAD+) (EC 1.1.1.366): L-idonate + NAD+ = 5-dehydro-D-gluconate + NADH + H+
   note: see R05684 (NADPH); The enzyme from Escherichia coli cannot oxidize D-gluconate to form 5-dehydrogluconate, a reaction that is catalyzed by |FRAME: GLUCONATE-5-DEHYDROGENASE-RXN "EC 1.1.1.69, gluconate 5-dehydrogenase"|.; natural substrates
   ids: KEGG R05683; MetaCyc 1.1.1.264-RXN_WOP,RXN-12107; SABIO-RK 5279; BRENDA BR26044_WOP
-  (EC 1.1.1); gluconate 2-dehydrogenase (EC 1.1.1.215) [Escherichia coli K-12 ghrB; Bacillus subtilis subsp. subtilis str. 168 yvcT]; D-2-hydroxyacid dehydrogenase (NADP+) (EC 1.1.1.272); 2,5-didehydrogluconate reductase (2-dehydro-L-gulonate-forming) (EC 1.1.1.346) [Escherichia coli K-12 dkgA, dkgB]: L-idonate + NADP+ = 2-keto-L-idonate + NADPH
   note: natural substrates
   ids: KEGG R08880; MetaCyc RXN0-7021; BRENDA BS187798
- gluconate 2-dehydrogenase (EC 1.1.1.215) [Escherichia coli K-12 ghrB; Bacillus subtilis subsp. subtilis str. 168 yvcT]; 2,5-didehydrogluconate reductase (2-dehydro-L-gulonate-forming) (EC 1.1.1.346) [Escherichia coli K-12 dkgA, dkgB]; phosphogluconate 2-dehydrogenase (EC 1.1.1.43); hydroxypyruvate reductase (EC 1.1.1.81) [Homo sapiens GRHPR; Mus musculus Grhpr; Saccharomyces cerevisiae S288C GOR1; Escherichia coli K-12 ghrA, ghrB; Arabidopsis thaliana HPR2, HPR3]: D-gluconate + NADP+ = 2-dehydro-D-gluconate + NADPH + H+
   note: natural substrates
   ids: KEGG R01739; MetaCyc 1.1.1.215-RXN; SABIO-RK 1847; BRENDA BR29257
-  (EC 1.1.1); gluconate 2-dehydrogenase (EC 1.1.1.215) [Escherichia coli K-12 ghrB; Bacillus subtilis subsp. subtilis str. 168 yvcT]; gluconate 5-dehydrogenase (EC 1.1.1.69) [Escherichia coli K-12 idnO]: D-gluconate + NADP+ = 5-dehydro-D-gluconate + NADPH + H+
   note: NAD+ (see R01738); natural substrates
   ids: KEGG R01740; MetaCyc GLUCONATE-5-DEHYDROGENASE-RXN,RXN-14367; BRENDA BR36720
- gluconokinase (EC 2.7.1.12) [Homo sapiens IDNK; Mus musculus Idnk; Saccharomyces cerevisiae S288C YDR248C; Escherichia coli K-12 gntK, idnK; Arabidopsis thaliana At2g16790; Bacillus subtilis subsp. subtilis str. 168 gntK]: ATP + D-gluconate = ADP + 6-phospho-D-gluconate
   note: natural substrates
   ids: KEGG R01737; MetaCyc GLUCONOKIN-RXN; SABIO-RK 1845; BRENDA BR47733
- gluconate 2-dehydrogenase (acceptor) (EC 1.1.99.3): D-gluconate + FAD = 2-dehydro-D-gluconate + FADH2
   note: natural substrates
   ids: KEGG R01741; MetaCyc RXN-14204; BRENDA BS370913
- dehydrogluconate dehydrogenase (EC 1.1.99.4): 2-dehydro-D-gluconate + acceptor = 2,5-didehydro-D-gluconate + reduced acceptor
   note: natural substrates, generic
   ids: KEGG R07153; MetaCyc DEHYDROGLUCONATE-DEHYDROGENASE-RXN; BRENDA BR36753
-  (EC 1.1.1); 2,5-didehydrogluconate reductase (2-dehydro-D-gluconate-forming) (EC 1.1.1.274); 2,5-didehydrogluconate reductase (2-dehydro-L-gulonate-forming) (EC 1.1.1.346) [Escherichia coli K-12 dkgA, dkgB]: 2-dehydro-L-gulonate + NADP+ = 2,5-didehydro-D-gluconate + NADPH + H+
   note: natural substrates
   ids: KEGG R08878; MetaCyc RXN-12105,RXN0-7020; BRENDA BR50380
-  (EC 1.1.1); gluconate 2-dehydrogenase (EC 1.1.1.215) [Escherichia coli K-12 ghrB; Bacillus subtilis subsp. subtilis str. 168 yvcT]; 2,5-didehydrogluconate reductase (2-dehydro-L-gulonate-forming) (EC 1.1.1.346) [Escherichia coli K-12 dkgA, dkgB]: 2,5-diketo-D-gluconate + NADPH = 5-keto-D-gluconate + NADP+
   note: natural substrates
   ids: KEGG R08879; MetaCyc YIAE1-RXN; BRENDA BS187809
- 2,5-didehydrogluconate reductase (2-dehydro-D-gluconate-forming) (EC 1.1.1.274); 2,5-didehydrogluconate reductase (2-dehydro-L-gulonate-forming) (EC 1.1.1.346) [Escherichia coli K-12 dkgA, dkgB]: 2-dehydro-D-gluconate + NADP+ = 2,5-didehydro-D-gluconate + NADPH + H+
   note: natural substrates
   ids: KEGG R05823; MetaCyc 1.1.1.274-RXN; SABIO-RK 5414; BRENDA BR40530
Gene names in square brackets are Swiss-Prot proteins with that EC number.

Pathway: ketogluconate metabolism (BRENDA pathway; reactions matched in BKMS-react)